A KEGG ortholog group

## Reactions catalysed
  Propan-2-ol + NAD+ <=> Acetone + NADH + H+ (R10703)

## Pathways
  Butanoate metabolism (map00650)
  Metabolic pathways (map01100)

The ortholog described above: alcohol dehydrogenase
KEGG ortholog K18370
Symbol: adh3
EC: 1.1.1.-

## Cross-references
  COG: COG1012

## References
  Kotani T et al. Propane monooxygenase and NAD+-dependent secondary alcohol dehydrogenase in propane metabolism by Gordonia sp. strain TY-5. J Bacteriol 185:7120-8 (2003) doi:10.1128/JB.185.24.7120-7128.2003
